TLR signaling pathways
Impact of toll-like receptors on food allergy: mechanisms involved and scientific evidence. Sergio Álvarez-Azcarreta, et al. J Physiol Biochem. 2025 Sep 3;81(4). PMC12738385, F3

TLR signaling pathways. Activation of TLRs through the MyD88-dependent pathway induces the formation of the MyD88 complex, which contains IRAK1 and IRAK4. This activation of IRAK1 induces the activation of TRAF6 and TAK1/2, which promotes the activation of the IKK and MAPK complex, inducing the expression of proinflammatory genes. The MyD88-independent or TRIF-dependent pathway is activated exclusively by TLR3 and TLR4. Upon ligand binding, the TLR induces TRIF activation by interacting with TRAF6 and TRAF3. TRAF6 recruits a kinase that subsequently interacts with and activates the TAK1 complex, leading to the activation of NF-κB and MAPK and the induction of proinflammatory cytokines. On the other hand, TRAF3 recruits IKK-related kinases, which subsequently phosphorylate IRF3, promoting its translocation to the nucleus and inducing type I interferon gene expression. MAPK, mitogen-activated protein kinase; MyD88, myeloid differentiation primary response protein 88; NF-ĸB, nuclear factor ĸ light chain enhancer of activated B cells; TLR, toll-like receptor; TRIF, interferon-β-inducing TIR domain-containing adaptor protein. Image created with BioRender

Automatic matches of the figure's words to Homo sapiens gene names (unchecked): MYD88, TIRAP, IRAK4, IRAK1, TRAF6, TAB2, TRAF3, IRF3
